Causal activity model. Organism: Danio rerio.

1. activity of tnnt1 [PMID 31970803]
   is causally upstream of or within sarcomere organization [PMID 31970803]

Gene products: tnnt1

Model: ZDB-PUB-200124-6 enabled by tnnt1 Drer